Curated chemical-gene interactions, Comparative Toxicogenomics Database
Organism: Danio rerio

The compound results in decreased expression of mRNA:
- mbpa, syn2a, trem2, tuba1b (PMID 39288838)

The compound results in increased expression of mRNA:
- appb, mapta (PMID 39288838)

The compound results in increased activity of protein:
- ache (PMID 39288838)

The compound results in decreased expression of protein:
- nfe2l2a (PMID 35843305)

Interactions in context:
- TREM2 protein affects the reaction [the compound results in increased activity of ACHE protein] (PMID 39288838)
- [the compound results in increased expression of APPB mRNA] which results in increased abundance of amyloid beta-protein (1-42) (PMID 39288838)
- TREM2 protein affects the reaction [the compound results in decreased expression of MBPA mRNA] (PMID 39288838)
- TREM2 protein affects the reaction [the compound results in decreased expression of TUBA1B mRNA] (PMID 39288838)
- TREM2 protein affects the susceptibility to the compound (PMID 39288838)

Effects on cell and tissue processes:
- the compound results in increased apoptotic chromosome condensation, in Brain (PMID 35843305)
- the compound affects behavior (PMID 35843305)
- the compound affects embryo development, in Embryo, Nonmammalian (PMID 39288838)
- the compound results in increased glutathione metabolic process, in Brain (PMID 35843305)
- [the compound results in increased glutathione metabolic process] which results in decreased abundance of Glutathione, in Brain (PMID 35843305)
- the compound affects hatching, in Embryo, Nonmammalian (PMID 39288838)
- the compound results in increased lipid oxidation, in Brain (PMID 35843305)
- [the compound results in increased lipid oxidation] which results in increased abundance of Malondialdehyde, in Brain (PMID 35843305)
- the compound results in increased negative regulation of superoxide dismutase activity, in Brain (PMID 35843305)
- the compound results in increased neurotransmitter metabolic process, in Brain (PMID 35843305)
- [the compound results in increased neurotransmitter metabolic process] which results in decreased abundance of Dopamine, in Brain (PMID 35843305)
- [the compound results in increased neurotransmitter metabolic process] which results in decreased abundance of gamma-Aminobutyric Acid, in Brain (PMID 35843305)
- [the compound results in increased neurotransmitter metabolic process] which results in decreased abundance of Norepinephrine, in Brain (PMID 35843305)
- [the compound results in increased neurotransmitter metabolic process] which results in decreased abundance of Serotonin, in Brain (PMID 35843305)
- [the compound results in increased neurotransmitter metabolic process] which results in increased abundance of Glutamic Acid, in Brain (PMID 35843305)
- the compound results in decreased superoxide dismutase activity (PMID 39288838)
- TREM2 protein affects the reaction [the compound results in decreased superoxide dismutase activity] (PMID 39288838)
- the compound results in decreased swimming behavior (PMID 39288838)

Compound: Aluminum Chloride (MeSH D000077410)
